Pathway figure: SALL4 Oncogenic Function in Cancers: Mechanisms and Therapeutic Relevance
Paper: SALL4 Oncogenic Function in Cancers: Mechanisms and Therapeutic Relevance. Boshu Sun, et al. Int J Mol Sci. 2022 Feb;23(4):2053. PMC8876671, F2
Possible Homo sapiens genes, matched automatically to the figure's text: SALL4, BMI1, PTEN

Caption: SALL4 regulates tumor proliferation and metastasis through inhibition of PTEN expression and activation of the PI3K/AKT signaling pathway. SALL4 can simultaneously bind to the promoter regions of Bmi-1 and PTEN, leading to increased Bmi-1 expression and decreased PTEN expression, and then activates PI3K/AKT/GSK3β signal pathway. Additionally, miR-188-5p inhibits the expression of PTEN and increases SALL4 transcription.
